Pathway figure: Modules identified by functional and gene expression enrichment analysis
Paper: A Large Scale Huntingtin Protein Interaction Network Implicates Rho GTPase Signaling Pathways in Huntington Disease. Cendrine Tourette, et al. J Biol Chem. 2014 Mar 7;289(10):6709-6726. PMC3945331, F4
Possible Homo sapiens genes, matched automatically to the figure's text: RHO, FOS, EP300, SNCA, NFKB2, RND3, CREBBP, UBB, STX1A, MYLK, GFAP, AP2A2, RPSA, TGM2, VIM, DES, PAK2, NAPB, ARHGEF1, MPRIP, BAIAP2, DNAJB1, CD4, GNB1, HTT, EZR, PRKCZ, ARHGEF12, SP1, ARHGEF7, SOST, PIK3R2, PFN1, PIK3R3, TCERG1, RAPGEF2, UBE2S, DLG4, GNAS, ARFIP2, WAS, IGFBP3, APC, MYH10, MYH1, ARHGEF6, VCL, GSN, PRMT2, RDX, WASL, ILK, DSP, AKT2, MYH9, MYC, GSK3B, FLNB, NACA

Caption: Modules identified by functional and gene expression enrichment analysis. Functional groups identified using ingenuity pathway and enriched gene expression dysregulation analyses are represented as modules based on a combination of HDNet and HPRD interactions. Node shape indicates the interaction type (diamond indicates primary and hexagon indicates secondary) with HTT from HDNet data. Node color indicates dysregulation in gene expression (log2 fold-change is indicated; yellow indicates increased and blue indicates decreased). Solid lines indicate interaction from HDNet. Dashed lines indicate interactions from HPRD.
